Hydroxyethyl Starch Derivatives
Canis lupus familiaris, Comparative Toxicogenomics Database, MeSH D006895

Effects on cell and tissue processes:
- Hydroxyethyl Starch Derivatives inhibits the reaction [Isoflurane results in decreased regulation of blood pressure], in Cardiovascular System (PMID 19878017)
